5-Hydroxyindoleacetylglycine (cpd03463) in ModelSEED biochemistry

formula C12H11N2O4, charge -1, mass 247.0; SMILES O=C([O-])CNC(=O)Cc1c[nH]c2ccc(O)cc12; InChIKey LFUCRBSGQMAKCO-UHFFFAOYSA-M

KEGG C05832

Formed in:
- 5-Hydroxyindoleacetate => 5-Hydroxyindoleacetylglycine (rxn03357, EC 6.3.2.-)
- 7 H+ + 6 5-Hydroxyindoleacetate <=> 5 5-Hydroxyindoleacetylglycine (rxn31457)